Kinetic measurements of one enzymatic reaction
Bacillus subtilis: glycine oxidase (EC 1.4.3.19), thiO (O31616). Source: Glycine oxidase from Bacillus subtilis: role of histidine 244 and methionine 261 (PMID 17573175).
  forward direction; rate law Ternary Complex Mechanism; recombinant; pH 8.5, 25 °C; kcat/Km(D-Proline) 29 M^-1 s^-1, concentration(O2) 0.000253 M, Km(D-Proline) 0.017 ± 0.002 M, kcat 0.5 ± 0.08 s^-1
  forward direction
Cyprinus carpio: D-amino-acid oxidase (EC 1.4.3.3), Q6TGN2. Source: Catalytic and structural characteristics of carp hepatopancreas D-amino acid oxidase expressed in Escherichia coli (PMID 15694590).
  forward direction; tissue hepatopancreas; rate law Michaelis-Menten; recombinant; pH 8, 37 °C; kcat 142 s^-1, Km(D-Proline) 0.00113 M, kcat/Km(D-Proline) 1.26e+05 M^-1 s^-1, Vmax 0.00365 mol s^-1 g^-1
Rattus norvegicus: D-amino-acid oxidase (EC 1.4.3.3), Dao (O35078). Source: A quantitative histochemical study of D-amino acid oxidase activity in rat liver in relationship with feeding conditions (PMID 1670580).
  forward direction; tissue liver; pH 7.8, 37 °C; Km(D-Proline) 0.0103 ± 0.0027 M, concentration(D-Proline) 0 to 0.04 M
Sus scrofa: D-amino-acid oxidase (EC 1.4.3.3), DAO (P00371). Source: Effects of hydrogen bonds in association with flavin and substrate in flavoenzyme d-amino acid oxidase. The catalytic and structural roles of Gly313 and Thr317 (PMID 11754736).
  forward direction; tissue kidney; cofactor FAD; recombinant; pH 8.3, 25 °C; concentration(O2) 0.00024 M, concentration(FAD) 2e-05 M, kcat 9.8 s^-1, Km(D-Proline) 0.00033 M, kcat/Km(D-Proline) 3e+04 M^-1 s^-1
  forward direction; tissue kidney; cofactor FAD; kcat/Km(D-Proline) 380 M^-1 s^-1, concentration(FAD) 2e-05 M, concentration(O2) 0.00024 M, Km(D-Proline) 0.0109 M, kcat 4.1 s^-1
  forward direction; tissue kidney; cofactor FAD; recombinant; pH 8.3, 25 °C; kcat/Km(D-Proline) 1.9e+04 M^-1 s^-1, concentration(FAD) 2e-05 M, concentration(O2) 0.00024 M, kcat 21 s^-1, Km(D-Proline) 0.0011 M
  forward direction; tissue kidney; cofactor FAD; Km(D-Proline) 0.0012 M, concentration(FAD) 2e-05 M, kcat 9.7 s^-1, kcat/Km(D-Proline) 8100 M^-1 s^-1, concentration(O2) 0.00024 M
Sus scrofa: D-amino-acid oxidase (EC 1.4.3.3), DAO (P00371). Source: Engineering the substrate specificity of porcine kidney D-amino acid oxidase by mutagenesis of the active-site lid (PMID 16751595).
  forward direction; tissue kidney; recombinant; pH 8.3, 25 °C; Km(D-Proline) 0.00056 M, concentration(unknown compound) 3.85e-05 M, concentration(O2) 0.00024 M, kcat 10.33 s^-1
  forward direction; tissue kidney; Km(D-Proline) 0.0041 M, concentration(Enzyme) 3.85e-05 M, kcat 4.333 s^-1, concentration(O2) 0.00024 M
  forward direction; tissue kidney; concentration(Enzyme) 3.85e-05 M, Km(D-Proline) 0.0077 M, concentration(O2) 0.00024 M, kcat 3.833 s^-1
  forward direction; tissue kidney; concentration(O2) 0.00024 M, kcat 3.5 s^-1, Km(D-Proline) 0.022 M, concentration(Enzyme) 3.85e-05 M
  forward direction; tissue kidney; concentration(Enzyme) 3.85e-05 M, concentration(O2) 0.00024 M, Km(D-Proline) 0.029 M, kcat 1.667 s^-1
Sus scrofa: D-amino-acid oxidase (EC 1.4.3.3), DAO (P00371). Source: Studies on the Kinetic Mechanism of Pig Kidney D-Amino Acid Oxidase by Site-directed Mutagenesis of Tyrosine 224 and Tyrosine 228 (PMID 7989339).
  forward direction; tissue kidney; recombinant; pH 8.5, 25 °C; Km(D-Proline) 0.0095 M, Km(O2) 0.00151 M, kcat 87.2 s^-1
  forward direction; tissue kidney; Km(D-Proline) 0.0091 M, kcat 83.7 s^-1, Km(O2) 0.00135 M
  forward direction; tissue kidney; Km(O2) 0.00034 M, Km(D-Proline) 0.0122 M, kcat 11.7 s^-1

Reaction: H2O + O2 + D-Proline <-> NH3 + H2O2 + 2-Oxopentanoate (SABIO-RK)